# Atractylodin
KEGG compound C16918

Properties:
* Formula: C13H10O
* Exact mass: 182.0732
* Mol weight: 182.22

Cross-references:
* CAS: 55290-63-6
* PubChem: 96023410
* NIKKAJI: J39.320G
